SynGO synapse annotation of Npy1r
Organism: Rattus norvegicus
Type: Gene Ontology causal activity model
Rationale: Figure 3: Representative recordings of single-cell [Ca2+]i responses to KCl depolarization, in the presence of (a-c) NPY1R agonist [Leu31, Pro34]NPY. Figure 4: Pre-synaptic modulation of [Ca2+]i by NPY receptors was tested on rat hippocampal synaptosomes. Fura-2 loaded synaptosomes were depolarized with KCl, resulting in a subsequent increase in [Ca2+]i. NPY1R agonist [Leu31,Pro34]NPY inhibited the increase in [Ca2+]i upon KCl stimulation. Figure 6a: The total glutamate release was found to be significantly decreased upon addition of NPY1R agonist. And the addition of the selective Y1 receptor antagonist, BIBP3226, completely prevented the inhibitory effect induced by [Leu31, Pro34]NPY further solidifying the role of NPY1R in modulating glutamate release in hippocampal neurons. Figure 7: The role of NPY1R in modulating glutamate release was specifically seen in CA3 and DAG, but not in the CA1 region of the hippocampus. 11/01/2021 Dnyanada: The paper demonstrates the involvement of NPY1R via binding of its ligand NPY in presynaptic inhibition of endogenous glutamate release. SynGO ID: 4035 (PMID: 29775703) shows that the NPY1R is a receptor specific for the neuropeptide NPY.. Experimental description: Hippocampal neurones were dissociated from hippocampi of E18-E19 Wistar rat embryos

Annotated activities:
1. activity of Npy1r [cell-based assay, enzymatic activity assay, pharmacological assay: PMID 11677256]
   part of: synaptic signaling via neuropeptide (occurs in glutamatergic synapse (part of hippocampal formation)) [PMID 11677256]

Gene products: Npy1r